Functional roles, each with the reactions it catalyses.

Enoyl-[acyl-carrier-protein] reductase [NADH] (EC 1.3.1.9)
  NAD + Butyryl-ACP <=> NADH + 2 H+ + But-2-enoyl-[acyl-carrier protein] (rxn05322)
  NAD + Myristoyl-ACP <=> NADH + 2 H+ + (2E)-Tetradecenoyl-[acp] (rxn05323)
  NAD + Dodecanoyl-ACP <=> NADH + 2 H+ + (2E)-Dodecenoyl-[acp] (rxn05324)
  NAD + Octanoyl-ACP <=> NADH + H+ + (2E)-Octenoyl-[acp] (rxn05325)
  NAD + Hexanoyl-ACP <=> NADH + H+ + (2E)-Hexenoyl-[acp] (rxn05326)
  NAD + Decanoyl-ACP <=> NADH + 2 H+ + (2E)-Decenoyl-[acp] (rxn05327)
  NAD + hexadecanoyl-acp <=> NADH + H+ + (2E)-Hexadecenoyl-[acp] (rxn05328)
  NADH + H+ + 4-methyl-trans-hex-2-enoyl-ACP <=> NAD + 4-methyl-hexanoyl-ACP (rxn05433)
  NADH + H+ + 6-methyl-trans-oct-2-enoyl-ACP <=> NAD + 6-methyl-octanoyl-ACP (rxn05434)
  NADH + H+ + 8-methyl-trans-dec-2-enoyl-ACP <=> NAD + 8-methyl-decanoyl-ACP (rxn05435)
  NADH + H+ + 10-methyl-trans-dodec-2-enoyl-ACP <=> NAD + 10-methyl-dodecanoyl-ACP (rxn05436)
  NADH + H+ + 12-methyl-trans-tetra-dec-2-enoyl-ACP <=> NAD + 12-methyl-tetra-decanoyl-ACP (rxn05437)
  NADH + H+ + 14-methyl-trans-hexa-dec-2-enoyl-ACP <=> NAD + 14-methyl-hexa-decanoyl-ACP (rxn05438)
  NADH + H+ + 5-methyl-trans-hex-2-enoyl-ACP <=> NAD + 5-methyl-hexanoyl-ACP (rxn05439)
  NADH + H+ + 7-methyl-trans-oct-2-enoyl-ACP <=> NAD + 7-methyl-octanoyl-ACP (rxn05440)
  NADH + H+ + 9-methyl-trans-dec-2-enoyl-ACP <=> NAD + 9-methyl-decanoyl-ACP (rxn05441)
  NADH + H+ + 11-methyl-trans-dodec-2-enoyl-ACP <=> NAD + 11-methyl-dodecanoyl-ACP (rxn05442)
  NADH + H+ + 13-methyl-trans-tetra-dec-2-enoyl-ACP <=> NAD + 13-methyl-tetra-decanoyl-ACP (rxn05443)
  NADH + H+ + 15-methyl-trans-hexa-dec-2-enoyl-ACP <=> NAD + 15-methyl-hexa-decanoyl-ACP (rxn05444)
  NADH + H+ + 4-methyl-trans-pent-2-enoyl-ACP <=> NAD + 4-methyl-pentanoyl-ACP (rxn05445)
  NADH + H+ + 6-methyl-trans-hept-2-enoyl-ACP <=> NAD + 6-methyl-heptanoyl-ACP (rxn05446)
  NADH + H+ + 8-methyl-trans-non-2-enoyl-ACP <=> NAD + 8-methyl-nonanoyl-ACP (rxn05447)
  NADH + H+ + 10-methyl-trans-undec-2-enoyl-ACP <=> NAD + 10-methyl-undecanoyl-ACP (rxn05448)
  NADH + H+ + 12-methyl-trans-tridec-2-enoyl-ACP <=> NAD + 12-methyl-tridecanoyl-ACP (rxn05449)
  NADH + H+ + 14-methyl-trans-pentadec-2-enoyl-ACP <=> NAD + 14-methyl-pentadecanoyl-ACP (rxn05450)
  NADH + H+ + trans-Octodec-2-enoyl-ACP <=> NAD + Octodecanoyl-ACP (rxn05464)
  NADH + (2E)-Octadecenoyl-[acp] <=> NAD + Stearoyl-[acyl-carrier protein] (rxn07579)
3-oxoacyl-[acyl-carrier protein] reductase (EC 1.1.1.100)
  NADP + 2 H+ + R-3-hydroxypalmitoyl-acyl-carrierprotein- <=> NADPH + 3-oxohexadecanoyl-acp (rxn05336)
  NADP + D-3-Hydroxyhexanoyl-[acp] <=> NADPH + 3-Oxohexanoyl-[acp] (rxn05337)
  NADP + (R)-3-Hydroxydecanoyl-[acyl-carrier protein] <=> NADPH + H+ + 3-oxodecanoyl-acp (rxn05338)
  NADP + (R)-3-Hydroxybutanoyl-[acyl-carrier protein] <=> NADPH + Acetoacetyl-ACP (rxn05339)
  NADP + D-3-Hydroxydodecanoyl-[acp] <=> NADPH + 3-oxododecanoyl-acp (rxn05340)
  NADP + (R)-3-Hydroxyoctanoyl-[acyl-carrier protein] <=> NADPH + H+ + 3-oxooctanoyl-acp (rxn05341)
  NADP + HMA <=> NADPH + 3-oxotetradecanoyl-acp (rxn05342)
  NADPH + H+ + 4-methyl-3-oxo-hexanoyl-ACP <=> NADP + 4-methyl-3-hydroxy-hexanoyl-ACP (rxn05360)
  NADPH + H+ + 6-methyl-3-oxo-octanoyl-ACP <=> NADP + 6-methyl-3-hydroxy-octanoyl-ACP (rxn05364)
  NADPH + H+ + 8-methyl-3-oxo-decanoyl-ACP <=> NADP + 8-methyl-3-hydroxy-decanoyl-ACP (rxn05368)
  NADPH + H+ + 10-methyl-3-oxo-dodecanoyl-ACP <=> NADP + 10-methyl-3-hydroxy-dodecanoyl-ACP (rxn05372)
  NADPH + H+ + 12-methyl-3-oxo-tetra-decanoyl-ACP <=> NADP + 12-methyl-3-hydroxy-tetra-decanoyl-ACP (rxn05376)
  NADPH + H+ + 14-methyl-3-oxo-hexa-decanoyl-ACP <=> NADP + 14-methyl-3-hydroxy-hexa-decanoyl-ACP (rxn05380)
  NADPH + H+ + 5-methyl-3-oxo-hexanoyl-ACP <=> NADP + 5-methyl-3-hydroxy-hexanoyl-ACP (rxn05385)
  NADPH + H+ + 7-methyl-3-oxo-octanoyl-ACP <=> NADP + 7-methyl-3-hydroxy-octanoyl-ACP (rxn05389)
  NADPH + H+ + 9-methyl-3-oxo-decanoyl-ACP <=> NADP + 9-methyl-3-hydroxy-decanoyl-ACP (rxn05393)
  NADPH + H+ + 11-methyl-3-oxo-dodecanoyl-ACP <=> NADP + 11-methyl-3-hydroxy-dodecanoyl-ACP (rxn05397)
  NADPH + H+ + 13-methyl-3-oxo-tetra-decanoyl-ACP <=> NADP + 13-methyl-3-hydroxy-tetra-decanoyl-ACP (rxn05401)
  NADPH + H+ + 15-methyl-3-oxo-hexa-decanoyl-ACP <=> NADP + 15-methyl-3-hydroxy-hexa-decanoyl-ACP (rxn05405)
  NADPH + H+ + 4-methyl-3-oxo-pentanoyl-ACP <=> NADP + 4-methyl-3-hydroxy-pentanoyl-ACP (rxn05410)
  NADPH + H+ + 6-methyl-3-oxo-heptanoyl-ACP <=> NADP + 6-methyl-3-hydroxy-heptanoyl-ACP (rxn05414)
  NADPH + H+ + 8-methyl-3-oxo-nonanoyl-ACP <=> NADP + 8-methyl-3-hydroxy-nonanoyl-ACP (rxn05418)
  NADPH + H+ + 10-methyl-3-oxo-undecanoyl-ACP <=> NADP + 10-methyl-3-hydroxy-undecanoyl-ACP (rxn05422)
  NADPH + H+ + 12-methyl-3-oxo-tridecanoyl-ACP <=> NADP + 12-methyl-3-hydroxy-tridecanoyl-ACP (rxn05426)
  NADPH + H+ + 14-methyl-3-oxo-pentadecanoyl-ACP <=> NADP + 14-methyl-3-hydroxy-pentadecanoyl-ACP (rxn05430)
  NADPH + H+ + 3-Oxooctodecanoyl-ACP <=> NADP + 3-Hydroxyoctodecanoyl-ACP (rxn05461)
3-oxoacyl-[acyl-carrier-protein] synthase, KASII (EC 2.3.1.41)
  Octanoyl-ACP + Malonyl-acyl-carrierprotein- <=> CO2 + 3-oxodecanoyl-acp + ACP (rxn05343)
  Myristoyl-ACP + Malonyl-acyl-carrierprotein- <=> CO2 + 3-oxohexadecanoyl-acp + ACP (rxn05344)
  Dodecanoyl-ACP + Malonyl-acyl-carrierprotein- <=> CO2 + 3-oxotetradecanoyl-acp + ACP (rxn05345)
  Butyryl-ACP + Malonyl-acyl-carrierprotein- <=> CO2 + 3-Oxohexanoyl-[acp] + ACP (rxn05346)
  Malonyl-acyl-carrierprotein- + Acetyl-ACP <=> CO2 + Acetoacetyl-ACP + ACP (rxn05347)
  Decanoyl-ACP + Malonyl-acyl-carrierprotein- <=> CO2 + 3-oxododecanoyl-acp + ACP (rxn05348)
  Acetyl-CoA + ACP <=> CoA + Acetyl-ACP (rxn05349)
  H+ + Hexanoyl-ACP + Malonyl-acyl-carrierprotein- <=> CO2 + 3-oxooctanoyl-acp + ACP (rxn05350)
  Malonyl-acyl-carrierprotein- + 2-methylbutyryl-ACP <=> CO2 + ACP + 4-methyl-3-oxo-hexanoyl-ACP (rxn05359)
  Malonyl-acyl-carrierprotein- + 4-methyl-hexanoyl-ACP <=> CO2 + ACP + 6-methyl-3-oxo-octanoyl-ACP (rxn05363)
  Malonyl-acyl-carrierprotein- + 6-methyl-octanoyl-ACP <=> CO2 + ACP + 8-methyl-3-oxo-decanoyl-ACP (rxn05367)
  Malonyl-acyl-carrierprotein- + 8-methyl-decanoyl-ACP <=> CO2 + ACP + 10-methyl-3-oxo-dodecanoyl-ACP (rxn05371)
  Malonyl-acyl-carrierprotein- + 10-methyl-dodecanoyl-ACP <=> CO2 + ACP + 12-methyl-3-oxo-tetra-decanoyl-ACP (rxn05375)
  Malonyl-acyl-carrierprotein- + 12-methyl-tetra-decanoyl-ACP <=> CO2 + ACP + 14-methyl-3-oxo-hexa-decanoyl-ACP (rxn05379)
  Malonyl-acyl-carrierprotein- + isovaleryl-ACP <=> CO2 + ACP + 5-methyl-3-oxo-hexanoyl-ACP (rxn05384)
  Malonyl-acyl-carrierprotein- + 5-methyl-hexanoyl-ACP <=> CO2 + ACP + 7-methyl-3-oxo-octanoyl-ACP (rxn05388)
  Malonyl-acyl-carrierprotein- + 7-methyl-octanoyl-ACP <=> CO2 + ACP + 9-methyl-3-oxo-decanoyl-ACP (rxn05392)
  Malonyl-acyl-carrierprotein- + 9-methyl-decanoyl-ACP <=> CO2 + ACP + 11-methyl-3-oxo-dodecanoyl-ACP (rxn05396)
  Malonyl-acyl-carrierprotein- + 11-methyl-dodecanoyl-ACP <=> CO2 + ACP + 13-methyl-3-oxo-tetra-decanoyl-ACP (rxn05400)
  Malonyl-acyl-carrierprotein- + 13-methyl-tetra-decanoyl-ACP <=> CO2 + ACP + 15-methyl-3-oxo-hexa-decanoyl-ACP (rxn05404)
  Malonyl-acyl-carrierprotein- + isobutyryl-ACP <=> CO2 + ACP + 4-methyl-3-oxo-pentanoyl-ACP (rxn05409)
  Malonyl-acyl-carrierprotein- + 4-methyl-pentanoyl-ACP <=> CO2 + ACP + 6-methyl-3-oxo-heptanoyl-ACP (rxn05413)
  Malonyl-acyl-carrierprotein- + 6-methyl-heptanoyl-ACP <=> CO2 + ACP + 8-methyl-3-oxo-nonanoyl-ACP (rxn05417)
  Malonyl-acyl-carrierprotein- + 8-methyl-nonanoyl-ACP <=> CO2 + ACP + 10-methyl-3-oxo-undecanoyl-ACP (rxn05421)
  Malonyl-acyl-carrierprotein- + 10-methyl-undecanoyl-ACP <=> CO2 + ACP + 12-methyl-3-oxo-tridecanoyl-ACP (rxn05425)
  Malonyl-acyl-carrierprotein- + 12-methyl-tridecanoyl-ACP <=> CO2 + ACP + 14-methyl-3-oxo-pentadecanoyl-ACP (rxn05429)
  hexadecanoyl-acp + Malonyl-acyl-carrierprotein- <=> CO2 + ACP + 3-Oxooctodecanoyl-ACP (rxn05460)
Malonyl CoA-acyl carrier protein transacylase (EC 2.3.1.39)
  2-Methylbutyryl-CoA + ACP <=> CoA + H+ + 2-methylbutyryl-ACP (rxn05358)
  Isovaleryl-CoA + ACP <=> CoA + H+ + isovaleryl-ACP (rxn05383)
  Isobutyryl-CoA + ACP <=> CoA + H+ + isobutyryl-ACP (rxn05408)
  CoA + 2 H+ + 12-methyl-tetra-decanoyl-ACP <=> fa4coa + ACP (rxn05451)
  CoA + 2 H+ + 14-methyl-hexa-decanoyl-ACP <=> fa12coa + ACP (rxn05452)
  CoA + 2 H+ + 13-methyl-tetra-decanoyl-ACP <=> fa3coa + ACP (rxn05453)
  CoA + 2 H+ + 15-methyl-hexa-decanoyl-ACP <=> fa11coa + ACP (rxn05454)
  CoA + 2 H+ + 12-methyl-tridecanoyl-ACP <=> fa1coa + ACP (rxn05455)
  CoA + 2 H+ + 14-methyl-pentadecanoyl-ACP <=> fa6coa + ACP (rxn05456)
  CoA + Myristoyl-ACP <=> Myristoyl-CoA + ACP (rxn05457)
  CoA + H+ + hexadecanoyl-acp <=> Palmitoyl-CoA + ACP (rxn05458)
  CoA + H+ + Octodecanoyl-ACP <=> strcoa + ACP (rxn05459)
  H+ + Malonyl-CoA + ACP <=> CoA + Malonyl-acyl-carrierprotein- (rxn05465)

These steps belong to the SEED subsystem mycolic acid synthesis.
Class: Cell Wall and Capsule > Cell wall of Mycobacteria